Target: ANKRD52
Organism: Homo sapiens
Identifier: Q8NB46
Protein name: Serine/threonine-protein phosphatase 6 regulatory ankyrin repeat subunit C

Regulation collected from pathway and interaction resources:
1. hsa-miR-373-3p targets the mRNA of ANKRD52 [miRecords; PMID 15685193]
2. Binding partners, no direction known: PPP6R1 [HINT, IntAct; PMID 18186651, 24255178, 35271311]

Intercellular roles and location: intracellular